MNXR97771: Poly-(3-hydroxyalkanoate) depolymerase

Reaction: Medium-chain length Polyhydroxyalkanoate growing. (MNXM1841) + (R)-3-hydroxy-cis-myristol-7-eoyl-CoA (MNXM6018) = CoA (MNXM727276) + C14:1-Medium-chain length Polyhydroxyalkanoate. (MNXM8357)
Not balanced or not checked.
Compounds:
- Medium-chain length Polyhydroxyalkanoate growing. (MNXM1841; biggM:mclPHAg)
- (R)-3-hydroxy-cis-myristol-7-eoyl-CoA (MNXM6018; biggM:R_3hcmrs7ecoa)
- CoA (MNXM727276; chebi:57287), C21H32N7O16P3S, charge -4, SMILES CC(C)(COP(=O)([O-])OP(=O)([O-])OC[C@H]1O[C@@H](N2C=NC3=C2N=CN=C3N)[C@H](O)[C@@H]1OP(=O)([O-])[O-])[C@@H](O)C(=O)NCCC(=O)NCCS
- C14:1-Medium-chain length Polyhydroxyalkanoate. (MNXM8357; biggM:C141mclPHA)

The same reaction in each source database:
- BiGG DPHAPC141: (R)-3-hydroxy-cis-myristol-7-eoyl-CoA + Medium-chain length Polyhydroxyalkanoate growing. = Coenzyme A + C14:1-Medium-chain length Polyhydroxyalkanoate.
- BiGG PHAPC141: Coenzyme A + C14:1-Medium-chain length Polyhydroxyalkanoate. = (R)-3-hydroxy-cis-myristol-7-eoyl-CoA + Medium-chain length Polyhydroxyalkanoate growing.
- ModelSEED rxn12763 (Poly-(3-hydroxyalkanoate) depolymerase; PHAPC141; Poly-(3-hydroxyalkanoate) polymerase): CoA + C14:1-Medium-chain length Polyhydroxyalkanoate. = Medium-chain length Polyhydroxyalkanoate growing. + (R)-3-hydroxy-cis-myristol-7-eoyl-CoA
